MNXR112991: (2E,6E)-farnesyl-diphosphate diphosphate-lyase [(+)-5-epiaristolochene-forming]

Reaction: (+)-5-epi-aristolochene (MNXM1108021) + diphosphate (MNXM11) = (2E,6E)-farnesyl diphosphate (MNXM1363833)
Mass and charge balanced.
EC numbers: 4.2.3.61 (5-epiaristolochene synthase)

The same reaction in each source database:
- KEGG R09574 ((2E,6E)-farnesyl-diphosphate diphosphate-lyase [(+)-5-epiaristolochene-forming]): trans,trans-Farnesyl diphosphate <=> 5-Epiaristolochene + Diphosphate
- MetaCyc RXN-4781: (2E,6E)-farnesyl diphosphate => (+)-5-epi-aristolochene + diphosphate
- Rhea 28635: (2E,6E)-farnesyl diphosphate = (+)-5-epi-aristolochene + diphosphate
- ModelSEED rxn16418 ((2E,6E)-farnesyl-diphosphate diphosphate-lyase [(+)-5-epiaristolochene-forming]; 5-epi-aristolochene synthase; 5-epiaristolochene synthase; EAS; R09574; TEAS; farnesyl pyrophosphate cyclase (ambiguous); tobacco epiaristolochene synthase): Farnesyldiphosphate = PPi + H+ + 5-Epiaristolochene
